Protein complexes predicted from mass spectrometry experiments, hu.MAP 3.0, confidence level 6 of 6 (1 is the highest)
Organism: Homo sapiens

Complex 15129.1: GNB2, NTRK3, Q8WTQ1
Complex 15130.1: CASKIN2, B3GAT1
Complex 15131.1: SPTB, KITLG, ACOT6
Complex 15132.1: RAB34, NOX1
Complex 15133.1: WFDC1, KLHL8
Complex 15134.1: PLA2G6, NEIL2, CIAO2A
Complex 15135.1: CAPN8, CAPNS1, CAST, LIX1L
Complex 15136.1: RRAS, CXADR, ISOC1, LIPT1
Complex 15137.1: SBNO1, UTP25, ZNF653, CHD7
Complex 15138.1: PEX7, PHYH, ACAA1, PEX39, NANOS1, PEX13, SPX
Complex 15139.1: TUB, SMYD5, ANKRD54
Complex 15140.1: GOLGA7B, L1TD1, CHAC1, ZDHHC8
Complex 15141.1: GNAZ, EEPD1, ACBD7
Complex 15142.1: SPAG9, SMCO1, MREG, SYNPR
Complex 15143.1: ERN1, CPE, TAFA2
Complex 15144.1: P23610, HTT
Complex 15145.1: GSTO1, GSTO2
Complex 15146.1: TBKBP1, TRAF5, HTRA2, BBOX1, CXCL1, CXCL2, CXCL3, SYCN, TRAF2, TRAF1, BIRC3, BIRC2, IKBKE, TANK, AZI2, DIABLO, TBK1, IRAK3
Complex 15147.1: SMPD2, KCNJ12, KCNMB3
Complex 15148.1: LIFR, CTF1
Complex 15149.1: DEFB1, IZUMO2, SETD3, COL23A1, CIMAP1C, PM20D2
Complex 15150.1: PRSS1, PRSS2, PRSS3
Complex 15151.1: FBXO42, GJA10
Complex 15152.1: LRP3, FUT4, ZNF628
Complex 15153.1: FGD6, CHRAC1, BAZ1A, CAPN6
Complex 15154.1: IL2, IL17A, LONP2
Complex 15155.1: BHLHE40, USP37, RASSF3
Complex 15156.1: TFCP2, TPRG1L, ANKRD29, TFCP2L1, UBP1
Complex 15157.1: HTR3B, LRRC24
Complex 15158.1: CASP1, CARD16, CASP12, FMN2
Complex 15159.1: RD3, RNF32
Complex 15160.1: GBP1, CASP6, C1orf159, GBP5, GBP3
Complex 15161.1: INS, B4GALNT4
Complex 15162.1: IFITM5, ATXN3, POMZP3, TOMM20L
Complex 15163.1: SLITRK3, PLCB1, ZNRF3
Complex 15164.1: SLU7, HIVEP1, DHX8, LHFPL2, RAB43, C1orf52, CACTIN, ZNF830, NUDCD1, STEEP1
Complex 15165.1: ANXA4, AHNAK2
Complex 15166.1: COL4A1, COL6A3, COL4A5, COL4A4, COL13A1, LAIR2, ZBED2, COL17A1
Complex 15167.1: POU2F2, SLC25A35, TMEM108, AQP3, DNAJC1, LPAR4, TMEM147
Complex 15169.1: RAB11FIP3, SEZ6, RAB11FIP4
